Organism: Homo sapiens

Receptors in cell-cell communication lists:
VSIG8 (V-set and immunoglobulin domain-containing protein 8): listed by Cellinker (via LIANA)

Ligand: FCRL1
Protein name: Fc receptor-like protein 1